# TRPS1 (transcriptional repressor GATA binding 1)

Organism: Homo sapiens
Source: OmniPath curated transcription factor targets

Targets, with the resources that list them (2):
- KLK3 (kallikrein related peptidase 3): CollecTRI, DoRothEA, ExTRI, TRRUST; PMID 14680804
- RUNX2 (RUNX family transcription factor 2): ARACNe-GTEx, CollecTRI, DoRothEA, ExTRI, FANTOM4, NTNU.Curated, TRRUST; PMID 16140555
